RFC-PCNA complex inhibiting cell proliferation
9-Cis-Retinoic Acid Induces Growth Inhibition in Retinoid-Sensitive Breast Cancer and Sea Urchin Embryonic Cells via Retinoid X Receptor α and Replication Factor C3. Sejung Maeng, et al. Mol Endocrinol.  November 1, 2012;26(11):1821-1835. PMC5416959, F10

A putative model for how 9-cis-RA-activated RXRα may affect the steady-state RFC-PCNA complex to inhibit cell proliferation. In the absence of ligand (normal state), a multiprotein complex (five RFC subunits) binds and opens a ring-shaped sliding-clamp PCNA in the first stage of processive DNA synthesis for cell-cycle control, DNA replication and repair, and the apoptotic pathway (, ). RXRα appears to contact these complexes through RFC4 and partially RFC3, whose exact composition is still unknown. Upon ligand binding (9-cis-RA-activated state), RXRα may interact with RFC3, and this interaction appears to cause dissociation of the core RFC subunits (RFC2/4/5) () and PCNA to inhibit cell proliferation. Knockdown of RXRα or overexpression of RFC3 may drive backward partially to the normal state even in the presence of 9-cis-RA.

Possible Homo sapiens genes, matched automatically to the figure's text: RFC3, RXRA, RFC4, RFC2, RFC5, RFC1, PCNA
